Operon: ugpBAECQ
Species: Escherichia coli K-12 MG1655
Database: RegulonDB 14.5
Location: 3587370-3592325, reverse strand
Promoter sequences: the transcription start is the capital letter

Genes in order:
1. ugpB (b3453): sn-glycerol 3-phosphate ABC transporter periplasmic binding protein
2. ugpA (b3452): sn-glycerol 3-phosphate ABC transporter membrane subunit UgpA
3. ugpE (b3451): sn-glycerol 3-phosphate ABC transporter membrane subunit UgpE
4. ugpC (b3450): sn-glycerol 3-phosphate ABC transporter ATP binding subunit
5. ugpQ (b3449): glycerophosphodiester phosphodiesterase UgpQ

Transcription units:
- ugpB, ugpA, ugpE, ugpC, ugpQ, from promoter ugpBp1 (sigma70), start -53 from ugpB, sequence tatcttacaaatgtaacaaaaaagttatttttctgtaattcgagcatgtcatgttaccccGcgagcataaaacgcgtgaat; activated by PhoB-phosphorylated. Weak evidence, PMID 3062310, 31964733, 23274360, 34220787.
- ugpB, ugpA, ugpE, ugpC, ugpQ, from promoter ugpBp2 (sigma70), start -101 from ugpB, sequence ttccctcacccacgccgtcaccgccttgtcatctttctgacaccttactatcttacaaatGtaacaaaaaagttatttttc; activated by PhoB, CRP-cyclic-AMP; repressed by PhoB-phosphorylated, PhoB. Weak evidence, PMID 3062310, 31964733, 34220787.
